mat (ZFIN:ZDB-GENE-070117-2195)
GO-CAM causal activity model. Organism: Danio rerio.

Annotated activities:
- ZDB-GENE-070117-2195 acts causally upstream of or within developmental pigmentation [mutant phenotype: PMID 9007256]